Text mining of the figure suggests these Homo sapiens genes: NPY, MTOR, JUND, KDR, SYK, TF, SRC, FAS, CYCS, CBL, JUN, LTA, NGF

Caption: Signaling pathway of MBHD-VD PPI network (blue and pink circles stand for compound target and VP genes, resp; red diamond stands for pathway; green hexagon stands for herb).
Paper: Exploring the Oxidative Stress Mechanism of Buyang Huanwu Decoction in Intervention of Vascular Dementia Based on Systems Biology Strategy. Kailin Yang, et al. Oxid Med Cell Longev. 2021;2021:8879060. PMC7953864, F6
Pathway figure: Signaling pathway of MBHD-VD PPI network (blue and pink circles stand for compound target and VP genes, resp; red diamond stands for pathway; green hexagon stands for herb)
